FAT4 (FAT tumor suppressor homolog 4 (Drosophila))
Signalling relations curated in SPIKE. Organism: Homo sapiens.

- Interacts with: MSN (IP) [PMID 16713569]; ATXN1 (IP) [PMID 16713569]